Pathway figure: Therapeutic strategies involving amino acids of the TME
Paper: Metabolic networks in the tumor microenvironment: roles of amino acid and lipid metabolism pathways in cancer progression and therapy. Yulseung Sung, et al. Exp Mol Med. 2026 Apr;58(4). PMC13144319, F4
Candidate Homo sapiens genes, from OCR of the figure and alias matching: TAM, SLC1A5, AHR, ARG1

Caption: Multiple metabolic pathways that sustain tumor growth and immune evasion are being therapeutically exploited. Arginine depletion by ADI-PEG and BCT-100 promotes M1 macrophage polarization, T cell activation and tumor cell apoptosis. The inhibition of tryptophan catabolism with indoximod, NU223612 (a PROTAC for IDO), HTI-1090, BAY2416964 or IK-175 blocks the IDO/TDO–AHR–kynurenine axis, thereby preventing Treg induction and promoting NK and MDSC activation and starvation of tryptophan in cancer cells. Targeting lactate transport with AZD3965 increases immune infiltration by disrupting MCT1-mediated export. Arginase inhibitors (OATD-02 and CB-1158) counteract immunosuppressive arginine depletion by MDSCs and TAMs, restoring effector T cell function. Glutamine antagonists such as JHU-083 suppress tumor metabolism and increase the activity of cytotoxic T cells. V-9302, CB-839 and iMQT_020, which are selective mitochondrial glutamine transporter inhibitors, reduce α-KG availability, altering epigenetic regulation and maintaining PD-L1 expression. These inhibitors, in combination with immune checkpoint inhibitors (anti-PD-L1), have synergistic effects on the killing of cancer cells. Therapeutic strategies to inhibit features of the TME are effective at starving cancer cells and activating the immune system to effectively kill cancer cells
